Data on one enzyme class from the literature (BRENDA) (part 2 of 2)
Reaction: (2E,6E)-farnesyl diphosphate + 7 isopentenyl diphosphate = 7 diphosphate + all-trans-decaprenyl diphosphate

Subunits:
- Escherichia coli octaprenyl diphosphate synthase IspB interacts with Schizosaccharomyces pombe decaprenyl diphosphate synthase Dps1 and D-less polyprenyl diphosphate synthase Dlp1, forming a high-molecular weight complex that stabilizes IspB; Schizosaccharomyces pombe [Cui 2010]
- both Dps1 and Dlp1 are required for enzymatic activity; Schizosaccharomyces pombe [Saiki 2003]
- the two subunits are essential for the function of enzyme DPPS, since neither AgDPPS1 nor AgDPPS2 alone show catalytic activity; Aphis gossypii [Zhang 2013]
- x * 33898, calculated from sequence; Gluconobacter oxydans [Okada 1998]
- x * 37000, calculated from sequence; Rhodobacter capsulatus [Liu 2006]
- x * 38100, SDS-PAGE and calculated; Cereibacter sphaeroides [Zahiri 2006]
- x * 38100, calculated from sequence; Cereibacter sphaeroides [Zahiri 2006]
- x * 38900, calculated from sequence; Agrobacterium tumefaciens [Zhang 2007]
- x * 41000, SDS-PAGE of His-tagged recombinant protein; Gluconobacter oxydans [Okada 1998]
- x * 45443, calculated; Solanum lycopersicum [Jones 2013]
- heterodimer (1 * 46150, subunit 1/AgDPPS1 + 1 x 46740, subunit 2/AgDPPS2, sequence calculation); Aphis gossypii [Zhang 2013]
- heterotetramer (2 * 42047 (DSP1) + 2 * 32411 (DLP1), both DPS1 and DLPd1 are required for the enzymatic activity, calculated from sequence); Schizosaccharomyces pombe [Saiki 2003]
- heterotetramer heterotetramer of 2 DPS1 and 2 DLP1 subunits, both components are involved in determining the length of the ubiquinone side chain; Homo sapiens [Saiki 2005]
- homodimer (2 * 36400, calculated from sequence); Agrobacterium tumefaciens [Lee 2004]
- homodimer (2 * 38960, calculated from sequence); Agrobacterium tumefaciens [Lee 2004]
- octamer (8 * 42700, SDS-PAGE and gel filtration); Agrobacterium tumefaciens [Choe 2009]
- tetramer (2 * Dps1 + 2 * Dlp1, heterotetramer); Schizosaccharomyces pombe [Saiki 2003]
- tetramer 2 * Dps1 + 2 * Dlp1, gel filtration and calculated; Homo sapiens [Saiki 2005]

Molecular weight:
- 17500 Da (gel filtration); Schizosaccharomyces pombe [Saiki 2003]
- 32411 Da (2 * 42047 (DSP1) + 2 * 32411 (DLP1), both DPS1 and DLPd1 are required for the enzymatic activity, calculated from sequence); Schizosaccharomyces pombe [Saiki 2003]
- 33898 Da (x * 33898, calculated from sequence); Gluconobacter oxydans [Okada 1998]
- 36400 Da (2 * 36400, calculated from sequence); Agrobacterium tumefaciens [Lee 2004]
- 37000 Da (x * 37000, calculated from sequence); Rhodobacter capsulatus [Liu 2006]
- 38100 Da (x * 38100, SDS-PAGE and calculated); Cereibacter sphaeroides [Zahiri 2006]
- 38100 Da (x * 38100, calculated from sequence); Cereibacter sphaeroides [Zahiri 2006]
- 38900 Da (x * 38900, calculated from sequence); Agrobacterium tumefaciens [Zhang 2007]
- 38960 Da (2 * 38960, calculated from sequence); Agrobacterium tumefaciens [Lee 2004]
- 41000 Da (x * 41000, SDS-PAGE of His-tagged recombinant protein); Gluconobacter oxydans [Okada 1998]
- 42047 Da (2 * 42047 (DSP1) + 2 * 32411 (DLP1), both DPS1 and DLPd1 are required for the enzymatic activity, calculated from sequence); Schizosaccharomyces pombe [Saiki 2003]
- 42700 Da (8 * 42700, SDS-PAGE and gel filtration); Agrobacterium tumefaciens [Choe 2009]
- 45443 Da (x * 45443, calculated); Solanum lycopersicum [Jones 2013]
- 46150 Da; Aphis gossypii [Zhang 2013]
- 60000 Da (gel filtration); Paracoccus denitrificans [Ishii 1985]
- 71000 Da (gel filtration); Agrobacterium tumefaciens [Lee 2004]

pH optimum:
- 7 (assay at); Aphis gossypii [Zhang 2013]
- 7.5 (assay at); Cereibacter sphaeroides [Zahiri 2006]
- 7.5-8; Gluconobacter oxydans [Okada 1998]
- 7.5-8.5; Mycobacterium tuberculosis [Kaur 2004]

Temperature optimum:
- 37 °C (assay at); Cereibacter sphaeroides, Aphis gossypii [Zahiri 2006, Zhang 2013]
- 40-45 °C; Gluconobacter oxydans [Okada 1998]
- 40-45 °C (substrate: farnesyl diphosphate); Gluconobacter oxydans [Okada 1998]

pI:
- 5.16 (calculated from sequence); Agrobacterium tumefaciens [Lee 2004]
- 6.28 (sequence calculation); Aphis gossypii [Zhang 2013]
- 8.13 (sequence calculation); Aphis gossypii [Zhang 2013]

Stability:
- enzyme shows high stability towards extreme pH values, sodium dodecyl sulfate and urea; Agrobacterium tumefaciens [Choe 2009]

Cloning:
- coexpression of decaprenyl diphosphate synthase and 1-deoxy-D-xylulose 5-phosphate synthase in Escherichia coli; Agrobacterium tumefaciens [Seo 2007]
- DdsA is expressed successfully in Escherichia coli. Recombinant Escherichia coli synthesizes UQ-10 in addition to the endogenous production UQ-8; Rhodobacter capsulatus [Liu 2006]
- efficient production of coenzyme Q10 in rice by introducing the gene for decaprenyl diphosphate synthase into rice sugary and shrunken mutants; Gluconobacter oxydans [Takahashi 2010]
- expressed under the control of an Escherichia coli constitutive promoter, CoQ10 rather than endogenous CoQ8 is biologically synthesized as the major coenzyme Q. Expression of the ddsA gene with low copy number leads to the accumulation of CoQ10 in batch fermentation. A high cell density in fed-batch fermentation of Escherichia coli BL21/pACDdsA increases the CoQ10 concentration; Gluconobacter oxydans [Park 2005]
- expression in Escherichia coli; Homo sapiens, Cereibacter sphaeroides, Gluconobacter oxydans, Schizosaccharomyces pombe, Mycobacterium tuberculosis, Paracoccus denitrificans, Agrobacterium tumefaciens [Saiki 2005, Zahiri 2006, Okada 1998, Cui 2010, Kaur 2004, Takahashi 2003, Choe 2009]
- expression in Escherichia coli, detecting UQ-10 in addition to innate UQ-8 in Escherichia coli; Agrobacterium tumefaciens [Zhang 2007]
- expression in Escherichia coli. Escherichia coli JM109 harboring the dps gene produces ubiquinone-10 in addition to endogenous ubiquinone-8; Agrobacterium tumefaciens [Lee 2004]
- expression in Escherichia coli. Expression of the ddsA gene complements the lethality resulting from a defect in the octaprenyl diphosphate synthase gene of Escherichia coli and produces coenzyme Q10, indicating that coenzyme Q10 can substitute for the function of coenzyme Q8; Gluconobacter oxydans [Okada 1998]
- expression in Escherichia coli. Wild-type Escherichia coli produces coenzyme Q8 and does not produce any coenzyme Q10. Recombinant Escherichia coli produces coenzyme Q10 in addition to coenzyme Q8; Cereibacter sphaeroides [Zahiri 2006]
- for biotechnological production of coenzyme Q10 in recombinant Escherichia coli, three genetic manipulations are performed: heterologous expression of decaprenyl diphosphate synthase (Dps) from Agrobacterium tumefaciens, deletion of endogenous octaprenyl diphosphate synthase (IspB), and overexpression of 1-deoxy-D-xylulose synthase (Dxs). Expression of the dps gene and deletion of the ispB gene in Escherichia coli BL21(DE3) DELTAispB/pAP1 allows production of CoQ10 only. Coexpression of the dxs gene increases the specific content of CoQ10; Agrobacterium tumefaciens [Choi 2009]
- gene AgDPPS1, DNA and amino acid sequence determination and analysis, sequence comparisons, phylogenetic analysis, recombinant expression of N-terminally GST-tagged enzyme in Escherichia coli strain BL21, coexpression with gene AgDPPS2; Aphis gossypii [Zhang 2013]
- gene AgDPPS2, DNA and amino acid sequence determination and analysis, sequence comparisons, phylogenetic analysis, recombinant expression of N-terminally GST-tagged enzyme in Escherichia coli strain BL21, coexpression with gene AgDPPS1; Aphis gossypii [Zhang 2013]
- genetic engineering of rice to produce CoQ10 using the gene for decaprenyl diphosphate synthase from Gluconobacter suboxydans. The production of CoQ9 is almost completely replaced with that of CoQ10, despite the presence of endogenous CoQ9 synthesis. DdsA designed to express at the mitochondria increases accumulation of total CoQ amount in seeds; Gluconobacter oxydans [Takahashi 2006]
- the proteins Dps1 abd Dlp1 must be present simultaneously in Escherichia coli transformants before ubiquinone-10, which is produced by Schizosaccharomyces pombe but not by Escherichia coli, is generated. DLP1 and DPS1 form a heterotetramer in Escherichia coli; Schizosaccharomyces pombe [Saiki 2003]

Purification:
- His-tagged DdsA protein is purified; Gluconobacter oxydans [Okada 1998]
- partial; Sus scrofa, Paracoccus denitrificans [Ishii 1983, Ishii 1985]
- recombinant enzyme; Gluconobacter oxydans [Okada 1998]
- recombinant GST-tagged enzyme from Escherichia coli strain BL21 by glutathione affinity chromatography and ultrafiltration, tag cleavage by Factor Xa, followed by again affinity chromatography and ultrafiltration; Aphis gossypii [Zhang 2013]

Application:
- synthesis (batch and fed-batch production of coenzyme Q10); Gluconobacter oxydans [Park 2005]
- synthesis (for biotechnological production of coenzyme Q10 in recombinant Escherichia coli, three genetic manipulations are performed: heterologous expression of decaprenyl diphosphate synthase (Dps) from Agrobacterium tumefaciens, deletion of endogenous octaprenyl diphosphate synthase (IspB), and overexpression of 1-deoxy-D-xylulose synthase (Dxs). Expression of the dps gene and deletion of the ispB gene in Escherichia coli BL21(DE3)DELTAispB/pAP1 allows production of CoQ10 only. Coexpression of the dxs gene increases the specific content of CoQ10); Agrobacterium tumefaciens [Choi 2009]
- synthesis (heterologous overexpression in Escherichia coli results in a level of ubiquinone-10 in the transformants that is greater than that of intrinsic ubiquinone-8); Paracoccus denitrificans [Takahashi 2003]
- synthesis (ubiquinone-10 production using Agrobacterium tumefaciens dps gene in Escherichia coli by coexpression system. The expression coupled by dps and ubiCA is effective for increasing UQ-10 production by five times than that by expressing single dps gene in the shake flask culture); Agrobacterium tumefaciens [Zhang 2007]
- synthesis recombinant Escherichia coli harboring the decaprenyl diphosphate synthase gene produces CoQ10 as well as CoQ8 and CoQ9. The recombinant Escherichia coli harboring only the decaprenyl diphosphate synthase gene produces 0.21 mg/l of CoQ10, whereas Escherichia coli coexpressing decaprenyl diphosphate synthase and 1-deoxy-D-xylulose 5-phosphate synthase produces 0.37 mg/l of CoQ10. The CoQ10 fraction is increased from 15.86% for only decaprenyl diphosphate synthase to 29.78% for coexpression of decaprenyl diphosphate synthase and 1-deoxy-D-xylulose 5-phosphate synthase; Agrobacterium tumefaciens [Seo 2007]

Organism:
- ATCC 4718; Agrobacterium tumefaciens [Seo 2007]

Enzyme: EC 2.5.1.91: all-trans-decaprenyl-diphosphate synthase.
Names used:
- AgDPPS; Aphis gossypii [Zhang 2013]
- D-less polyprenyl diphosphate synthase; Schizosaccharomyces pombe [Saiki 2003]
- Ddps; Cereibacter sphaeroides [Zahiri 2006]
- ddsa; Gluconobacter oxydans, Rhodobacter capsulatus [Park 2005, Liu 2006, Okada 1998, Takahashi 2006]
- DdsA protein; Gluconobacter oxydans [Okada 1998]
- decaprenyl diphosphate synthase; Homo sapiens, Agrobacterium tumefaciens, Gluconobacter oxydans, Schizosaccharomyces pombe [Saiki 2005, Seo 2007, Park 2005, Okada 1998, Saiki 2003, Takahashi 2006, Suzuki 1997, Choi 2009, Zhang 2007]
- decaprenyl diphosphate synthase 1; Aphis gossypii [Zhang 2013]
- decaprenyl diphosphate synthase 2; Aphis gossypii [Zhang 2013]
- decaprenyl diphosphate synthase gene; Rhodobacter capsulatus [Liu 2006]
- decaprenyl-PP synthase; Gluconobacter oxydans [Okada 1998]
- DecPP synthase; Paracoccus denitrificans [Takahashi 2003]
- decraprenyl diphosphate synthase; Aphis gossypii [Zhang 2013]
- DLP1; Schizosaccharomyces pombe [Saiki 2003]
- Dps; Agrobacterium tumefaciens, Schizosaccharomyces pombe, Solanum lycopersicum [Seo 2007, Suzuki 1997, Choi 2009, Zhang 2007, Jones 2013]
- DPS1; Schizosaccharomyces pombe [Saiki 2003]
- Rsdds; Cereibacter sphaeroides [Zahiri 2006]

References:
[Saiki 2005] Saiki, R.; Nagata, A.; Kainou, T.; Matsuda, H.; Kawamukai, M. Characterization of solanesyl and decaprenyl diphosphate synthases in mice and humans (2005), FEBS J., 272, 5606-5622.
[Seo 2007] Seo, M.; Im, E.; Nam, J.; Kim, S. Increase of CoQ10 production level by the coexpression of decaprenyl diphosphate synthase and 1-deoxy-D-xylulose 5-phosphate synthase isolated from Rhizobium radiobacter ATCC 4718 in recombinant Escherichia coli (2007), J. Microbiol. Biotechnol., 17, 1045-1048.
[Park 2005] Park, Y.C.; Kim, S.J.; Choi, J.H.; Lee, W.H.; Park, K.M.; Kawamukai, M.; Ryu, Y.W.; Seo, J.H. Batch and fed-batch production of coenzyme Q10 in recombinant Escherichia coli containing the decaprenyl diphosphate synthase gene from Gluconobacter suboxydans (2005), Appl. Microbiol. Biotechnol., 67, 192-196.
[Zahiri 2006] Zahiri, H.S.; Noghabi, K.A.; Shin, Y.C. Biochemical characterization of the decaprenyl diphosphate synthase of Rhodobacter sphaeroides for coenzyme Q10 production (2006), Appl. Microbiol. Biotechnol., 73, 796-806.
[Takahashi 2010] Takahashi, S.; Ohtani, T.; Satoh, H.; Nakamura, Y.; Kawamukai, M.; Kadowaki, K. Development of coenzyme Y10-enriched rice using sugary and shrunken mutants (2010), Biosci. Biotechnol. Biochem., 74, 182-184.
[Lee 2004] Lee, J.K.; Her, G.; Kim, S.Y.; Seo, J.H. Cloning and functional expression of the dps gene encoding decaprenyl diphosphate synthase from Agrobacterium tumefaciens (2004), Biotechnol. Prog., 20, 51-56.
[Liu 2006] Liu, X.; Wu, H.; Ye, J.; Yuan, Q.; Zhang, H. Cloning and characterization of the ddsA gene encoding decaprenyl diphosphate synthase from Rhodobacter capsulatus B10 (2006), Can. J. Microbiol., 52, 1141-1147.
[Okada 1998] Okada, K.; Kainou, T.; Tanaka, K.; Nakagawa, T.; Matsuda, H.; Kawamukai, M. Molecular cloning and mutational analysis of the ddsA gene encoding decaprenyl diphosphate synthase from Gluconobacter suboxydans (1998), Eur. J. Biochem., 255, 52-59.
[Saiki 2003] Saiki, R.; Nagata, A.; Uchida, N.; Kainou, T.; Matsuda, H.; Kawamukai, M. Fission yeast decaprenyl diphosphate synthase consists of Dps1 and the newly characterized Dlp1 protein in a novel heterotetrameric structure (2003), Eur. J. Biochem., 270, 4113-4121.
[Takahashi 2006] Takahashi, S.; Ogiyama, Y.; Kusano, H.; Shimada, H.; Kawamukai, M.; Kadowaki, K. Metabolic engineering of coenzyme Q by modification of isoprenoid side chain in plant (2006), FEBS Lett., 580, 955-959.
[Cui 2010] Cui, T.Z.; Kaino, T.; Kawamukai, M. A subunit of decaprenyl diphosphate synthase stabilizes octaprenyl diphosphate synthase in Escherichia coli by forming a high-molecular weight complex (2010), FEBS Lett., 584, 652-656.
[Kaur 2004] Kaur, D.; Brennan, P.J.; Crick, D.C. Decaprenyl diphosphate synthesis in Mycobacterium tuberculosis (2004), J. Bacteriol., 186, 7564-7570.
[Suzuki 1997] Suzuki, K.; Okada, K.; Kamiya, Y.; Zhu, X.F.; Nakagawa, T.; Kawamukai, M.; Matsuda, H. Analysis of the decaprenyl diphosphate synthase (dps) gene in fission yeast suggests a role of ubiquinone as an antioxidant (1997), J. Biochem., 121, 496-505.
[Choi 2009] Choi, J.-H.; Ryu, Y.-W.; Park, Y.-C.; Seo, J.-H. Synergistic effects of chromosomal ispB deletion and dxs overexpression on coenzyme Q10 production in recombinant Escherichia coli expressing Agrobacterium tumefaciens dps gene (2009), J. Biotechnol., 144, 64-69.
[Zhang 2007] Zhang, D.; Shrestha, B.; Li, Z.; Tan, T. Ubiquinone-10 production using Agrobacterium tumefaciens dps gene in Escherichia coli by coexpression system (2007), Mol. Biotechnol., 35, 1-14.
[Ishii 1983] Ishii, K.; Sagami, H.; Ogura, K. Decaprenyl pyrophosphate synthetase from mitochondria of pig liver (1983), Biochem. Biophys. Res. Commun., 116, 500-506.
[Takahashi 2003] Takahashi, S.; Nishino, T.; Koyama, T. Isolation and expression of Paracoccus denitrificans decaprenyl diphosphate synthase gene for production of ubiquinone-10 in Escherichia coli (2003), Biochem. Eng. J., 16, 183-190.
[Ishii 1985] Ishii, K.; Sagami, H.; Ogura, K. Decaprenyl pyrophosphate synthetase from Paracoccus denitrificans (1985), Biochim. Biophys. Acta, 835, 291-297.
[Choe 2009] Choe, H.H.; Hwang, H.; Kim, S.; Yoon, S.; Jo do, H.; Ryu, Y.; Kim, T.D. Identification and characterization of a novel oligomeric decaprenyl diphosphate synthase (2009), Protein Pept. Lett., 16, 1036-1040.
[Jones 2013] Jones, M.; Perez-Fons, L.; Robertson, F.; Bramley, P.; Fraser, P. Functional characterization of long-chain prenyl diphosphate synthases from tomato (2013), Biochem. J., 449, 729-740.
[Zhang 2013] Zhang, H.; Li, Z.X. In vitro and in vivo characterization of a novel insect decaprenyl diphosphate synthase: a two-major step catalytic mechanism is proposed (2013), Biochem. Biophys. Res. Commun., 442, 105-111.